Transport, extracellular in Homo sapiens (part 2 of 20)
Subsystem of Recon3D flux-consistent model, a genome-scale metabolic model of Homo sapiens, version 3.01. It holds 2652 reactions and 291 genes.

- Sodium [cytosol] + Lithocholate [cytosol] ⇌ Sodium [extracellular space] + Lithocholate [extracellular space]. Transport of Lithocholate, Sodium Symport, encoded by SLC10A1. PMID 19498215.
- Bicarbonate [cytosol] + 1-(S-Glutathionyl)-2,4-Dinitrobenzene [cytosol] + Lithocholate [extracellular space] → Bicarbonate [extracellular space] + 1-(S-Glutathionyl)-2,4-Dinitrobenzene [extracellular space] + Lithocholate [cytosol]. Resistance-Nodulation-Cell Division (Rnd) Tcdb:2.A.60.1.14, encoded by SLCO1A2. PMID 11076394, 11076396, 14579113.
- Bicarbonate [cytosol] + 3Beta-Hydroxyandrost-5-En-17-One 3-Sulfate [extracellular space] ⇌ Bicarbonate [extracellular space] + 3Beta-Hydroxyandrost-5-En-17-One 3-Sulfate [cytosol]. Dehydroepiandrosterone Sulfate Transport via Bicarbonate Antiport, encoded by SLCO2B1 or SLCO1A2 or SLCO1B3 or SLCO1B1. PMID 12507753, 9007731, 9334206.
- 3Beta-Hydroxyandrost-5-En-17-One 3-Sulfate [endoplasmic reticulum] ⇌ 3Beta-Hydroxyandrost-5-En-17-One 3-Sulfate [cytosol]. Dheas Intracellular Transport, no gene assigned. specific mechanism not known NJ
- 3Beta-Hydroxyandrost-5-En-17-One 3-Sulfate [extracellular space] ⇌ 3Beta-Hydroxyandrost-5-En-17-One 3-Sulfate [cytosol]. Organic Anion Transporter 5 Utilized Transport, encoded by SLC22A10. PMID 11023036, 12739169, 12856180, 12883891, 1554704, 18021224, 4553030, 793184, 8725559, 8781017.
- H2O [cytosol] + ATP [cytosol] + 3Beta-Hydroxyandrost-5-En-17-One 3-Sulfate [cytosol] → H+ [cytosol] + ADP [cytosol] + Orthophosphate [cytosol] + 3Beta-Hydroxyandrost-5-En-17-One 3-Sulfate [extracellular space]. Dhea Transport by ABCa11, encoded by ABCC11.
- Bicarbonate [cytosol] + 3Beta-Hydroxyandrost-5-En-17-One 3-Sulfate [extracellular space] + Glutathionyl-Leuc4 [cytosol] → Bicarbonate [extracellular space] + 3Beta-Hydroxyandrost-5-En-17-One 3-Sulfate [cytosol] + Glutathionyl-Leuc4 [extracellular space]. Resistance-Nodulation-Cell Division (Rnd) Tcdb:2.A.60.1.5, encoded by SLCO1B1. PMID 11076396, 14579113.
- Bicarbonate [extracellular space] + Acetylcholine [cytosol] + Glutathionyl-Leuc4 [extracellular space] → Bicarbonate [cytosol] + Acetylcholine [extracellular space] + Glutathionyl-Leuc4 [cytosol]. Resistance-Nodulation-Cell Division (Rnd) Tcdb:2.A.60.1.14, encoded by SLCO1A2. PMID 14579113.
- Bicarbonate [cytosol] + Taurocholic acid [extracellular space] + Glutathionyl-Leuc4 [cytosol] → Bicarbonate [extracellular space] + Taurocholic acid [cytosol] + Glutathionyl-Leuc4 [extracellular space]. Resistance-Nodulation-Cell Division (Rnd) Tcdb:2.A.60.1.14, encoded by SLCO1A2. PMID 11076394, 11076396, 14579113.
- Bicarbonate [extracellular space] + Dopamine [cytosol] + Glutathionyl-Leuc4 [extracellular space] → Bicarbonate [cytosol] + Dopamine [extracellular space] + Glutathionyl-Leuc4 [cytosol]. Resistance-Nodulation-Cell Division (Rnd) Tcdb:2.A.60.1.14, encoded by SLCO1A2. PMID 14579113.
- Bicarbonate [cytosol] + Taurochenodeoxycholate [extracellular space] + Glutathionyl-Leuc4 [cytosol] → Bicarbonate [extracellular space] + Taurochenodeoxycholate [cytosol] + Glutathionyl-Leuc4 [extracellular space]. Resistance-Nodulation-Cell Division (Rnd) Tcdb:2.A.60.1.14, encoded by SLCO1A2. PMID 11076394, 11076396, 14579113.
- Bicarbonate [cytosol] + 17Beta-Estradiol 3-Glucosiduronic Acid [extracellular space] ⇌ Bicarbonate [extracellular space] + 17Beta-Estradiol 3-Glucosiduronic Acid [cytosol]. Estradiol Glucuronide Transport via Bicarbonate Antiport, encoded by SLCO1B3 or SLCO4A1 or SLCO1B1 or SLCO1A2 or SLCO1C1. PMID 12507753, 9007731, 9334206.
- H2O [cytosol] + ATP [cytosol] + 17Beta-Estradiol 3-Glucosiduronic Acid [cytosol] → H+ [cytosol] + ADP [cytosol] + Orthophosphate [cytosol] + 17Beta-Estradiol 3-Glucosiduronic Acid [extracellular space]. 17-Beta-D-Glucuronide Transport (ATP-Dependent), encoded by ABCC4. PMID 11447229, 12637526, 12835412.
- H2O [cytosol] + ATP [cytosol] + 17Beta-Estradiol 3-Glucosiduronic Acid [extracellular space] → H+ [cytosol] + ADP [cytosol] + Orthophosphate [cytosol] + 17Beta-Estradiol 3-Glucosiduronic Acid [cytosol]. 17Beta-Estradiol 3-Glucosiduronic Acid Transport by ABCa8, encoded by ABCA8.
- Bicarbonate [cytosol] + Estrone 3-Sulfate [extracellular space] ⇌ Bicarbonate [extracellular space] + Estrone 3-Sulfate [cytosol]. Transport of Estrone 3-Sulfate  via Bicarbonate Antiport, encoded by SLCO2B1 or SLCO1B1 or SLCO1C1 or SLCO1A2 or SLCO3A1 or SLCO4A1 or SLCO1B3. PMID 12507753, 9007731, 9334206.
- Estrone 3-Sulfate [extracellular space] ⇌ Estrone 3-Sulfate [cytosol]. Organic Anion Transporter 5 Utilized Transport, encoded by SLC22A10. PMID 11023036, 12739169, 12856180, 12883891, 1554704, 18021224, 4553030, 793184, 8725559, 8781017.
- H2O [cytosol] + ATP [cytosol] + Estrone 3-Sulfate [cytosol] → H+ [cytosol] + ADP [cytosol] + Orthophosphate [cytosol] + Estrone 3-Sulfate [extracellular space]. Estrone-Sulphate Transport by ABCa11, encoded by ABCC11.
- 2 Sodium [extracellular space] + Estrone 3-Sulfate [extracellular space] → 2 Sodium [cytosol] + Estrone 3-Sulfate [cytosol]. Transport of Estrone-3-Sulfate  via Sodium Symport, encoded by SLC10A1. PMID 12851823, 8132774. electrogenic uptake NJ
- Bicarbonate [cytosol] + Estrone 3-Sulfate [extracellular space] + Glutathionyl-Leuc4 [cytosol] → Bicarbonate [extracellular space] + Estrone 3-Sulfate [cytosol] + Glutathionyl-Leuc4 [extracellular space]. Resistance-Nodulation-Cell Division (Rnd) Tcdb:2.A.60.1.5, encoded by SLCO1B1. PMID 11076396, 14579113.
- Bicarbonate [cytosol] + Leukotriene C4 [extracellular space] ⇌ Bicarbonate [extracellular space] + Leukotriene C4 [cytosol]. Transport of Leukotriene C4 via Bicarbonate Antiport, encoded by SLCO1B1 or SLCO1B3. PMID 10358072, 12507753, 9334206.
- Bicarbonate [cytosol] + Prostaglandin D2 [extracellular space] ⇌ Bicarbonate [extracellular space] + Prostaglandin D2 [cytosol]. Prostaglandin Transport via Bicarbonate Antiport, encoded by SLCO2A1. PMID 12507753, 8787677, 9334206.
- Bicarbonate [cytosol] + Prostaglandin E1 [extracellular space] ⇌ Bicarbonate [extracellular space] + Prostaglandin E1 [cytosol]. Prostaglandin Transport via Bicarbonate Antiport, encoded by SLCO2A1. PMID 12507753, 8787677, 9334206.
- Bicarbonate [cytosol] + Prostaglandin E2 [extracellular space] ⇌ Bicarbonate [extracellular space] + Prostaglandin E2 [cytosol]. Prostaglandin Transport via Bicarbonate Antiport, encoded by SLCO4A1 or SLCO2A1 or SLCO3A1 or SLCO1A2. PMID 12507753, 8787677, 9334206.
- Bicarbonate [cytosol] + Prostaglandin H2 [extracellular space] ⇌ Bicarbonate [extracellular space] + Prostaglandin H2 [cytosol]. Prostaglandin H2 Transport, no gene assigned. PMID 12827517, 12883891, 9187257.
- Bicarbonate [cytosol] + Prostaglandin I2 [extracellular space] ⇌ Bicarbonate [extracellular space] + Prostaglandin I2 [cytosol]. Prostaglandin I2 Transport, no gene assigned. PMID 12827517, 12883891, 9187257.
- Bicarbonate [cytosol] + Taurocholic acid [extracellular space] ⇌ Bicarbonate [extracellular space] + Taurocholic acid [cytosol]. Taurocholate Transport via Bicarbonate Antiport, encoded by SLCO4A1 or SLCO1A2 or SLCO1B3 or SLCO1B1. PMID 12507753, 9007731, 9334206.
- Bicarbonate [cytosol] + L-Thyroxine [extracellular space] ⇌ Bicarbonate [extracellular space] + L-Thyroxine [cytosol]. T4 Transport via Bicarbonate Antiport, encoded by SLCO1C1 or SLCO1A2 or SLCO4A1 or SLCO1B1. PMID 12507753, 9007731, 9334206.
- Bicarbonate [cytosol] + 3,3,5-Triiodo-L-Thyronine [extracellular space] ⇌ Bicarbonate [extracellular space] + 3,3,5-Triiodo-L-Thyronine [cytosol]. T3 Transport via Bicarbonate Antiport, encoded by SLCO1B3 or SLCO4A1 or SLCO1B1 or SLCO1A2 or SLCO1C1. PMID 12507753, 9007731, 9334206.
- Bicarbonate [extracellular space] + 2 Sodium [extracellular space] → Bicarbonate [cytosol] + 2 Sodium [cytosol]. Anion Exchanger (Ae) Tcdb:2.A.31.2.8, encoded by SLC4A5. PMID 14722772.
- 2 Bicarbonate [cytosol] + Oxalate [extracellular space] → 2 Bicarbonate [extracellular space] + Oxalate [cytosol]. Oxalate Transport via Bicarbonate Antiport, encoded by SLC26A2 or SLC26A1 or SLC26A1 or SLC26A1 or SLC26A3. PMID 12759755.
- Bicarbonate [cytosol] + Reduced Glutathione [cytosol] + Taurolithocholate [extracellular space] ⇌ Bicarbonate [extracellular space] + Reduced Glutathione [extracellular space] + Taurolithocholate [cytosol]. Resistance-Nodulation-Cell Division (Rnd) Tcdb:2.A.60.1.14, encoded by SLCO1A2. PMID 11076394, 11076396, 14579113.
- Bicarbonate [cytosol] + Reduced Glutathione [cytosol] + Glycolithocholate [extracellular space] ⇌ Bicarbonate [extracellular space] + Reduced Glutathione [extracellular space] + Glycolithocholate [cytosol]. Resistance-Nodulation-Cell Division (Rnd) Tcdb:2.A.60.1.14, encoded by SLCO1A2. PMID 11076394, 11076396, 14579113.
- Bicarbonate [cytosol] + Reduced Glutathione [cytosol] + Sulfoglycolithocholate [extracellular space] ⇌ Bicarbonate [extracellular space] + Reduced Glutathione [extracellular space] + Sulfoglycolithocholate [cytosol]. Resistance-Nodulation-Cell Division (Rnd) Tcdb:2.A.60.1.14, encoded by SLCO1A2. PMID 11076394, 11076396, 14579113.
- Bicarbonate [cytosol] + Reduced Glutathione [cytosol] + Sulfotaurolithocholate [extracellular space] ⇌ Bicarbonate [extracellular space] + Reduced Glutathione [extracellular space] + Sulfotaurolithocholate [cytosol]. Resistance-Nodulation-Cell Division (Rnd) Tcdb:2.A.60.1.14, encoded by SLCO1A2. PMID 11076394, 11076396, 14579113.
- Bicarbonate [cytosol] + Reduced Glutathione [cytosol] + L-Thyroxine [extracellular space] ⇌ Bicarbonate [extracellular space] + Reduced Glutathione [extracellular space] + L-Thyroxine [cytosol]. Resistance-Nodulation-Cell Division (Rnd) Tcdb:2.A.60.1.14, encoded by SLCO1A2. PMID 11076394, 11076396, 14579113.
- Bicarbonate [cytosol] + Reduced Glutathione [cytosol] + 3,3,5-Triiodo-L-Thyronine [extracellular space] ⇌ Bicarbonate [extracellular space] + Reduced Glutathione [extracellular space] + 3,3,5-Triiodo-L-Thyronine [cytosol]. Resistance-Nodulation-Cell Division (Rnd) Tcdb:2.A.60.1.14, encoded by SLCO1A2. PMID 11076394, 11076396, 14579113.
- Bicarbonate [cytosol] + Reduced Glutathione [cytosol] + 3,3',5'-Triiodothyronine [extracellular space] ⇌ Bicarbonate [extracellular space] + Reduced Glutathione [extracellular space] + 3,3',5'-Triiodothyronine [cytosol]. Resistance-Nodulation-Cell Division (Rnd) Tcdb:2.A.60.1.14, encoded by SLCO1A2. PMID 11076394, 11076396, 14579113.
- 3,3',5'-Triiodothyronine [extracellular space] ⇌ 3,3',5'-Triiodothyronine [cytosol]. Organic Anion Transporter 5 Utilized Transport, encoded by SLC22A10. PMID 11023036, 12739169, 12856180, 12883891, 1554704, 18021224, 4553030, 793184, 8725559, 8781017.
- Bicarbonate [cytosol] + Reduced Glutathione [cytosol] + Prostaglandin E2 [extracellular space] ⇌ Bicarbonate [extracellular space] + Prostaglandin E2 [cytosol] + Reduced Glutathione [extracellular space]. Resistance-Nodulation-Cell Division (Rnd) Tcdb:2.A.60.1.14, encoded by SLCO1A2. PMID 11076394, 11076396, 14579113.
- Bicarbonate [cytosol] + Reduced Glutathione [cytosol] + Leukotriene C4 [extracellular space] ⇌ Bicarbonate [extracellular space] + Reduced Glutathione [extracellular space] + Leukotriene C4 [cytosol]. Resistance-Nodulation-Cell Division (Rnd) Tcdb:2.A.60.1.5, encoded by SLCO1B1. PMID 11076394, 11076396, 14579113.
- Bicarbonate [cytosol] + Reduced Glutathione [cytosol] + 9S,11,15S-Trihydroxy-Thromboxa-5Z,13E-Dien-1-Oic Acid [extracellular space] ⇌ Bicarbonate [extracellular space] + Reduced Glutathione [extracellular space] + 9S,11,15S-Trihydroxy-Thromboxa-5Z,13E-Dien-1-Oic Acid [cytosol]. Resistance-Nodulation-Cell Division (Rnd) Tcdb:2.A.60.1.5, encoded by SLCO1B1. PMID 11076394, 11076396, 14579113.
- 9S,11,15S-Trihydroxy-Thromboxa-5Z,13E-Dien-1-Oic Acid [extracellular space] ⇌ 9S,11,15S-Trihydroxy-Thromboxa-5Z,13E-Dien-1-Oic Acid [cytosol]. Organic Anion Transporter 5 Utilized Transport, encoded by SLC22A10. PMID 11023036, 12739169, 12856180, 12883891, 1554704, 18021224, 4553030, 793184, 8725559, 8781017.
- Bicarbonate [cytosol] + Reduced Glutathione [cytosol] + Leukotriene E4 [extracellular space] ⇌ Bicarbonate [extracellular space] + Reduced Glutathione [extracellular space] + Leukotriene E4 [cytosol]. Resistance-Nodulation-Cell Division (Rnd) Tcdb:2.A.60.1.5, encoded by SLCO1B1. PMID 11076394, 11076396, 14579113.
- Bicarbonate [cytosol] + Reduced Glutathione [cytosol] + Histamine [extracellular space] ⇌ Bicarbonate [extracellular space] + Reduced Glutathione [extracellular space] + Histamine [cytosol]. Resistance-Nodulation-Cell Division (Rnd) Tcdb:2.A.60.1.14, encoded by SLCO1A2. PMID 14579113.
- Bicarbonate [cytosol] + Reduced Glutathione [cytosol] + Norepinephrine [extracellular space] ⇌ Bicarbonate [extracellular space] + Norepinephrine [cytosol] + Reduced Glutathione [extracellular space]. Resistance-Nodulation-Cell Division (Rnd) Tcdb:2.A.60.1.14, encoded by SLCO1A2. PMID 14579113.
- Bicarbonate [cytosol] + Reduced Glutathione [cytosol] + Serotonin [extracellular space] ⇌ Bicarbonate [extracellular space] + Serotonin [cytosol] + Reduced Glutathione [extracellular space]. Resistance-Nodulation-Cell Division (Rnd) Tcdb:2.A.60.1.14, encoded by SLCO1A2. PMID 14579113.
- Bicarbonate [cytosol] + Acetylcholine [extracellular space] + Reduced Glutathione [cytosol] ⇌ Bicarbonate [extracellular space] + Acetylcholine [cytosol] + Reduced Glutathione [extracellular space]. Resistance-Nodulation-Cell Division (Rnd) Tcdb:2.A.60.1.14, encoded by SLCO1A2. PMID 14579113.
- H2O [cytosol] + ATP [cytosol] + Acetylcholine [cytosol] → H+ [cytosol] + ADP [cytosol] + Orthophosphate [cytosol] + Acetylcholine [extracellular space]. Acetylcholine Secretion via Secretory Vesicle (ATP Driven), encoded by SLC18A3. PMID 12827358, 15383652. SAB This reaction represents the ATP driven secretion of ach from the cell.  It leaves out the vesicle because that is not a compartment.  ATP:H ratio is assumed as 1:3 for vacuolar ATPase and substrate:h ratio is 1:2.  This gives a 3:2 ratio for substrate:ATP
- Acetylcholine [extracellular space] ⇌ Acetylcholine [cytosol]. Major Facilitator (Mfs) Tcdb:2.A.1.19.1, encoded by SLC22A1. PMID 12883891.
- Bicarbonate [extracellular space] + Acetylcholine [cytosol] + S-Glutathionyl-Ethacrynic-Acid [extracellular space] → Bicarbonate [cytosol] + Acetylcholine [extracellular space] + S-Glutathionyl-Ethacrynic-Acid [cytosol]. Resistance-Nodulation-Cell Division (Rnd) Tcdb:2.A.60.1.14, encoded by SLCO1A2. PMID 14579113.
- H2O [cytosol] + ATP [cytosol] + S-Glutathionyl-Ethacrynic-Acid [cytosol] → H+ [cytosol] + ADP [cytosol] + Orthophosphate [cytosol] + S-Glutathionyl-Ethacrynic-Acid [extracellular space]. ATP-Binding Cassette (ABC) Tcdb:3.A.1.208.15 (EC 2.3.1.86), encoded by ABCC5. PMID 16858612.
- Bicarbonate [extracellular space] + Histamine [cytosol] + S-Glutathionyl-Ethacrynic-Acid [extracellular space] → Bicarbonate [cytosol] + Histamine [extracellular space] + S-Glutathionyl-Ethacrynic-Acid [cytosol]. Resistance-Nodulation-Cell Division (Rnd) Tcdb:2.A.60.1.14, encoded by SLCO1A2. PMID 14579113.
- Bicarbonate [cytosol] + Cholate [extracellular space] + S-Glutathionyl-Ethacrynic-Acid [cytosol] → Bicarbonate [extracellular space] + Cholate [cytosol] + S-Glutathionyl-Ethacrynic-Acid [extracellular space]. Resistance-Nodulation-Cell Division (Rnd) Tcdb:2.A.60.1.14, encoded by SLCO1A2. PMID 11076394, 11076396, 14579113.
- Bicarbonate [extracellular space] + Norepinephrine [cytosol] + S-Glutathionyl-Ethacrynic-Acid [extracellular space] → Bicarbonate [cytosol] + Norepinephrine [extracellular space] + S-Glutathionyl-Ethacrynic-Acid [cytosol]. Resistance-Nodulation-Cell Division (Rnd) Tcdb:2.A.60.1.14, encoded by SLCO1A2. PMID 14579113.
- Bicarbonate [cytosol] + Glycocholate [extracellular space] + S-Glutathionyl-Ethacrynic-Acid [cytosol] → Bicarbonate [extracellular space] + Glycocholate [cytosol] + S-Glutathionyl-Ethacrynic-Acid [extracellular space]. Resistance-Nodulation-Cell Division (Rnd) Tcdb:2.A.60.1.14, encoded by SLCO1A2. PMID 11076394, 11076396, 14579113.
- Bicarbonate [extracellular space] + Serotonin [cytosol] + S-Glutathionyl-Ethacrynic-Acid [extracellular space] → Bicarbonate [cytosol] + Serotonin [extracellular space] + S-Glutathionyl-Ethacrynic-Acid [cytosol]. Resistance-Nodulation-Cell Division (Rnd) Tcdb:2.A.60.1.14, encoded by SLCO1A2. PMID 14579113.
- Bicarbonate [cytosol] + Chenodeoxycholate [extracellular space] + S-Glutathionyl-Ethacrynic-Acid [cytosol] → Bicarbonate [extracellular space] + Chenodeoxycholate [cytosol] + S-Glutathionyl-Ethacrynic-Acid [extracellular space]. Resistance-Nodulation-Cell Division (Rnd) Tcdb:2.A.60.1.14, encoded by SLCO1A2. PMID 11076394, 11076396, 14579113.
- Bicarbonate [extracellular space] + Dopamine [cytosol] + S-Glutathionyl-Ethacrynic-Acid [extracellular space] → Bicarbonate [cytosol] + Dopamine [extracellular space] + S-Glutathionyl-Ethacrynic-Acid [cytosol]. Resistance-Nodulation-Cell Division (Rnd) Tcdb:2.A.60.1.14, encoded by SLCO1A2. PMID 14579113.
- Bicarbonate [cytosol] + Taurocholic acid [extracellular space] + S-Glutathionyl-Ethacrynic-Acid [cytosol] → Bicarbonate [extracellular space] + Taurocholic acid [cytosol] + S-Glutathionyl-Ethacrynic-Acid [extracellular space]. Resistance-Nodulation-Cell Division (Rnd) Tcdb:2.A.60.1.14, encoded by SLCO1A2. PMID 11076394, 11076396, 14579113.
- Bicarbonate [cytosol] + Reduced Glutathione [cytosol] + Dopamine [extracellular space] ⇌ Bicarbonate [extracellular space] + Dopamine [cytosol] + Reduced Glutathione [extracellular space]. Resistance-Nodulation-Cell Division (Rnd) Tcdb:2.A.60.1.14, encoded by SLCO1A2. PMID 14579113.
- 2 Sodium [extracellular space] + Dopamine [extracellular space] ⇌ 2 Sodium [cytosol] + Dopamine [cytosol]. Transport of Dopamine  via Sodium Symport (1:2), Reversible, encoded by SLC6A2 or SLC6A3. PMID 12719981.
- Dopamine [extracellular space] ⇌ Dopamine [cytosol]. Transport of Dopamine via Uniport, encoded by SLC22A3 or SLC22A2 or SLC22A2 or SLC22A5. PMID 12883891. SAB electrogenic, Na indepdendent & rev NJ
- H2O [cytosol] + ATP [cytosol] + Dopamine [cytosol] → H+ [cytosol] + ADP [cytosol] + Orthophosphate [cytosol] + Dopamine [extracellular space]. Secretion of Dopamine via Secretory Vesicle (ATP Driven) (EC 2.1.1.6), encoded by SLC18A1 or SLC18A2. PMID 12827358, 15383652. SAB This reaction represents the ATP driven secretion of dopa from the cell.  It leaves out the vesicle because that is not a compartment.  ATP:H ratio is assumed as 1:3 for vacuolar ATPase and substrate:h ratio is 1:2.  This gives a 3:2 ratio for substrate:ATP
- H+ [extracellular space] + Dopamine [extracellular space] ⇌ H+ [cytosol] + Dopamine [cytosol]. Dopa Transport by Ent4, encoded by SLC29A4.
- Sodium [extracellular space] + Dopamine [extracellular space] → Sodium [cytosol] + Dopamine [cytosol]. HMR 9614, encoded by SLC6A3.
- Bicarbonate [cytosol] + Arachidonate [extracellular space] + Reduced Glutathione [cytosol] ⇌ Bicarbonate [extracellular space] + Arachidonate [cytosol] + Reduced Glutathione [extracellular space]. Resistance-Nodulation-Cell Division (Rnd) Tcdb:2.A.60.1.2, encoded by SLCO2A1. PMID 11076394, 11076396, 14579113.
- Arachidonate [extracellular space] ⇌ Arachidonate [cytosol]. Fatty Acid Transport via Diffusion, encoded by SLC27A5. PMID 11788354, 12864740.
- Sodium [cytosol] + Arachidonate [cytosol] ⇌ Sodium [extracellular space] + Arachidonate [extracellular space]. Fatty Acid Electroneutral Transport, encoded by SLC27A5. PMID 10479480, 12856180, 15522816. electroneutral transport NJ
- Bicarbonate [cytosol] + Arachidonate [extracellular space] + Glutathionyl-Leuc4 [cytosol] → Bicarbonate [extracellular space] + Arachidonate [cytosol] + Glutathionyl-Leuc4 [extracellular space]. Resistance-Nodulation-Cell Division (Rnd) Tcdb:2.A.60.1.5, encoded by SLCO1B1. PMID 11076396, 14579113.
- H2O [cytosol] + ATP [cytosol] + Arachidonate [cytosol] → H+ [cytosol] + ADP [cytosol] + Orthophosphate [cytosol] + Arachidonate [extracellular space]. ATP-Binding Cassette (ABC) Tcdb:3.A.1.211.1 (EC 1.3.3.6), encoded by ABCA1. PMID 16858612.
- Bicarbonate [cytosol] + Arachidonate [extracellular space] + 1-(S-Glutathionyl)-2,4-Dinitrobenzene [cytosol] → Bicarbonate [extracellular space] + Arachidonate [cytosol] + 1-(S-Glutathionyl)-2,4-Dinitrobenzene [extracellular space]. Resistance-Nodulation-Cell Division (Rnd) Tcdb:2.A.60.1.5, encoded by SLCO1B1. PMID 11076396, 14579113.
- Bicarbonate [cytosol] + Reduced Glutathione [cytosol] + Leukotriene D4 [extracellular space] ⇌ Bicarbonate [extracellular space] + Reduced Glutathione [extracellular space] + Leukotriene D4 [cytosol]. Resistance-Nodulation-Cell Division (Rnd) Tcdb:2.A.60.1.2, encoded by SLCO2A1. PMID 11076394, 11076396, 14579113.
- Bicarbonate [cytosol] + Reduced Glutathione [cytosol] + W-Hydroxyl Arachidonic Acid [extracellular space] ⇌ Bicarbonate [extracellular space] + Reduced Glutathione [extracellular space] + W-Hydroxyl Arachidonic Acid [cytosol]. Resistance-Nodulation-Cell Division (Rnd) Tcdb:2.A.60.1.2, encoded by SLCO2A1. PMID 11076394, 11076396, 14579113.
- Bicarbonate [cytosol] + Reduced Glutathione [cytosol] + Leukotriene A4 [extracellular space] ⇌ Bicarbonate [extracellular space] + Leukotriene A4 [cytosol] + Reduced Glutathione [extracellular space]. Resistance-Nodulation-Cell Division (Rnd) Tcdb:2.A.60.1.2, encoded by SLCO2A1. PMID 11076394, 11076396, 14579113.
- Bicarbonate [cytosol] + Reduced Glutathione [cytosol] + Leukotriene B4 [extracellular space] ⇌ Bicarbonate [extracellular space] + Reduced Glutathione [extracellular space] + Leukotriene B4 [cytosol]. Resistance-Nodulation-Cell Division (Rnd) Tcdb:2.A.60.1.2, encoded by SLCO2A1. PMID 11076394, 11076396, 14579113.
- Bicarbonate [cytosol] + Reduced Glutathione [cytosol] + Leukotriene F4 [extracellular space] ⇌ Bicarbonate [extracellular space] + Reduced Glutathione [extracellular space] + Leukotriene F4 [cytosol]. Resistance-Nodulation-Cell Division (Rnd) Tcdb:2.A.60.1.2, encoded by SLCO2A1. PMID 11076394, 11076396, 14579113.
- Bicarbonate [cytosol] + Reduced Glutathione [cytosol] + Prostaglandin-A1 [extracellular space] ⇌ Bicarbonate [extracellular space] + Reduced Glutathione [extracellular space] + Prostaglandin-A1 [cytosol]. Resistance-Nodulation-Cell Division (Rnd) Tcdb:2.A.60.1.2, encoded by SLCO2A1. PMID 11076394, 11076396, 14579113.
- Prostaglandin-A1 [extracellular space] ⇌ Prostaglandin-A1 [cytosol]. Organic Anion Transporter 5 Utilized Transport, encoded by SLC22A10. PMID 11023036, 12739169, 12856180, 12883891, 1554704, 18021224, 4553030, 793184, 8725559, 8781017.
- Bicarbonate [cytosol] + Reduced Glutathione [cytosol] + Prostaglandin-A2 [extracellular space] ⇌ Bicarbonate [extracellular space] + Reduced Glutathione [extracellular space] + Prostaglandin-A2 [cytosol]. Resistance-Nodulation-Cell Division (Rnd) Tcdb:2.A.60.1.2, encoded by SLCO2A1. PMID 11076394, 11076396, 14579113.
- Prostaglandin-A2 [extracellular space] ⇌ Prostaglandin-A2 [cytosol]. Organic Anion Transporter 5 Utilized Transport, encoded by SLC22A10. PMID 11023036, 12739169, 12856180, 12883891, 1554704, 18021224, 4553030, 793184, 8725559, 8781017.
- (S)-Lactate [extracellular space] + Prostaglandin-A2 [cytosol] ⇌ (S)-Lactate [cytosol] + Prostaglandin-A2 [extracellular space]. Transport of Prostaglandin A2, Lactate Antiport, no gene assigned. PMID 11997326.
- Bicarbonate [cytosol] + Glutathionyl-Leuc4 [cytosol] + Prostaglandin-A2 [extracellular space] → Bicarbonate [extracellular space] + Glutathionyl-Leuc4 [extracellular space] + Prostaglandin-A2 [cytosol]. Resistance-Nodulation-Cell Division (Rnd) Tcdb:2.A.60.1.5, encoded by SLCO1B1. PMID 11076396, 14579113.
- Bicarbonate [cytosol] + Reduced Glutathione [cytosol] + Prostaglandin-B1 [extracellular space] ⇌ Bicarbonate [extracellular space] + Reduced Glutathione [extracellular space] + Prostaglandin-B1 [cytosol]. Resistance-Nodulation-Cell Division (Rnd) Tcdb:2.A.60.1.2, encoded by SLCO2A1. PMID 11076394, 11076396, 14579113.
- Prostaglandin-B1 [extracellular space] ⇌ Prostaglandin-B1 [cytosol]. Organic Anion Transporter 5 Utilized Transport, encoded by SLC22A10. PMID 11023036, 12739169, 12856180, 12883891, 1554704, 18021224, 4553030, 793184, 8725559, 8781017.
- Bicarbonate [cytosol] + Reduced Glutathione [cytosol] + Prostaglandin-B2 [extracellular space] ⇌ Bicarbonate [extracellular space] + Reduced Glutathione [extracellular space] + Prostaglandin-B2 [cytosol]. Resistance-Nodulation-Cell Division (Rnd) Tcdb:2.A.60.1.2, encoded by SLCO2A1. PMID 11076394, 11076396, 14579113.
- Prostaglandin-B2 [extracellular space] ⇌ Prostaglandin-B2 [cytosol]. Organic Anion Transporter 5 Utilized Transport, encoded by SLC22A10. PMID 11023036, 12739169, 12856180, 12883891, 1554704, 18021224, 4553030, 793184, 8725559, 8781017.
- Bicarbonate [cytosol] + Reduced Glutathione [cytosol] + Prostaglandin-C1 [extracellular space] ⇌ Bicarbonate [extracellular space] + Reduced Glutathione [extracellular space] + Prostaglandin-C1 [cytosol]. Resistance-Nodulation-Cell Division (Rnd) Tcdb:2.A.60.1.2, encoded by SLCO2A1. PMID 11076394, 11076396, 14579113.
- Prostaglandin-C1 [extracellular space] ⇌ Prostaglandin-C1 [cytosol]. Organic Anion Transporter 5 Utilized Transport, encoded by SLC22A10. PMID 11023036, 12739169, 12856180, 12883891, 1554704, 18021224, 4553030, 793184, 8725559, 8781017.
- Bicarbonate [cytosol] + Reduced Glutathione [cytosol] + Prostaglandin-C2 [extracellular space] ⇌ Bicarbonate [extracellular space] + Reduced Glutathione [extracellular space] + Prostaglandin-C2 [cytosol]. Resistance-Nodulation-Cell Division (Rnd) Tcdb:2.A.60.1.2, encoded by SLCO2A1. PMID 11076394, 11076396, 14579113.
- Prostaglandin-C2 [extracellular space] ⇌ Prostaglandin-C2 [cytosol]. Organic Anion Transporter 5 Utilized Transport, encoded by SLC22A10. PMID 11023036, 12739169, 12856180, 12883891, 1554704, 18021224, 4553030, 793184, 8725559, 8781017.
- Bicarbonate [cytosol] + Reduced Glutathione [cytosol] + Prostaglandin-D1 [extracellular space] ⇌ Bicarbonate [extracellular space] + Reduced Glutathione [extracellular space] + Prostaglandin-D1 [cytosol]. Resistance-Nodulation-Cell Division (Rnd) Tcdb:2.A.60.1.2, encoded by SLCO2A1. PMID 11076394, 11076396, 14579113.
- Prostaglandin-D1 [extracellular space] ⇌ Prostaglandin-D1 [cytosol]. Organic Anion Transporter 5 Utilized Transport, encoded by SLC22A10. PMID 11023036, 12739169, 12856180, 12883891, 1554704, 18021224, 4553030, 793184, 8725559, 8781017.
- Bicarbonate [cytosol] + Reduced Glutathione [cytosol] + Prostaglandin D2 [extracellular space] ⇌ Bicarbonate [extracellular space] + Reduced Glutathione [extracellular space] + Prostaglandin D2 [cytosol]. Resistance-Nodulation-Cell Division (Rnd) Tcdb:2.A.60.1.2, encoded by SLCO2A1. PMID 11076394, 11076396, 14579113.
- Bicarbonate [cytosol] + Reduced Glutathione [cytosol] + Prostaglandin-D3 [extracellular space] ⇌ Bicarbonate [extracellular space] + Reduced Glutathione [extracellular space] + Prostaglandin-D3 [cytosol]. Resistance-Nodulation-Cell Division (Rnd) Tcdb:2.A.60.1.2, encoded by SLCO2A1. PMID 11076394, 11076396, 14579113.
- Prostaglandin-D3 [extracellular space] ⇌ Prostaglandin-D3 [cytosol]. Organic Anion Transporter 5 Utilized Transport, encoded by SLC22A10. PMID 11023036, 12739169, 12856180, 12883891, 1554704, 18021224, 4553030, 793184, 8725559, 8781017.
- Bicarbonate [cytosol] + Reduced Glutathione [cytosol] + Prostaglandin E1 [extracellular space] ⇌ Bicarbonate [extracellular space] + Prostaglandin E1 [cytosol] + Reduced Glutathione [extracellular space]. Resistance-Nodulation-Cell Division (Rnd) Tcdb:2.A.60.1.2, encoded by SLCO2A1. PMID 11076394, 11076396, 14579113.
- Bicarbonate [cytosol] + Reduced Glutathione [cytosol] + Prostaglandin-E3 [extracellular space] ⇌ Bicarbonate [extracellular space] + Reduced Glutathione [extracellular space] + Prostaglandin-E3 [cytosol]. Resistance-Nodulation-Cell Division (Rnd) Tcdb:2.A.60.1.2, encoded by SLCO2A1. PMID 11076394, 11076396, 14579113.
- Prostaglandin-E3 [extracellular space] ⇌ Prostaglandin-E3 [cytosol]. Organic Anion Transporter 5 Utilized Transport, encoded by SLC22A10. PMID 11023036, 12739169, 12856180, 12883891, 1554704, 18021224, 4553030, 793184, 8725559, 8781017.
- (S)-Lactate [extracellular space] + Prostaglandin-E3 [cytosol] ⇌ (S)-Lactate [cytosol] + Prostaglandin-E3 [extracellular space]. Transport of Prostaglandin E3, Lactate Antiport, no gene assigned. PMID 11997326.
- Bicarbonate [cytosol] + Glutathionyl-Leuc4 [cytosol] + Prostaglandin-E3 [extracellular space] → Bicarbonate [extracellular space] + Glutathionyl-Leuc4 [extracellular space] + Prostaglandin-E3 [cytosol]. Resistance-Nodulation-Cell Division (Rnd) Tcdb:2.A.60.1.5, encoded by SLCO1B1. PMID 11076396, 14579113.
- Bicarbonate [cytosol] + Reduced Glutathione [cytosol] + Prostaglandin-F1Alpha [extracellular space] ⇌ Bicarbonate [extracellular space] + Reduced Glutathione [extracellular space] + Prostaglandin-F1Alpha [cytosol]. Resistance-Nodulation-Cell Division (Rnd) Tcdb:2.A.60.1.2, encoded by SLCO2A1. PMID 11076394, 11076396, 14579113.
- Prostaglandin-F1Alpha [extracellular space] ⇌ Prostaglandin-F1Alpha [cytosol]. Organic Anion Transporter 5 Utilized Transport, encoded by SLC22A10. PMID 11023036, 12739169, 12856180, 12883891, 1554704, 18021224, 4553030, 793184, 8725559, 8781017.
- Bicarbonate [cytosol] + Reduced Glutathione [cytosol] + Prostaglandin F2Alpha [extracellular space] ⇌ Bicarbonate [extracellular space] + Prostaglandin F2Alpha [cytosol] + Reduced Glutathione [extracellular space]. Resistance-Nodulation-Cell Division (Rnd) Tcdb:2.A.60.1.2, encoded by SLCO2A1. PMID 11076394, 11076396, 14579113.
- Bicarbonate [cytosol] + Reduced Glutathione [cytosol] + Prostaglandin-F2Beta [extracellular space] ⇌ Bicarbonate [extracellular space] + Reduced Glutathione [extracellular space] + Prostaglandin-F2Beta [cytosol]. Resistance-Nodulation-Cell Division (Rnd) Tcdb:2.A.60.1.2, encoded by SLCO2A1. PMID 11076394, 11076396, 14579113.
- Prostaglandin-F2Beta [extracellular space] ⇌ Prostaglandin-F2Beta [cytosol]. Organic Anion Transporter 5 Utilized Transport, encoded by SLC22A10. PMID 11023036, 12739169, 12856180, 12883891, 1554704, 18021224, 4553030, 793184, 8725559, 8781017.
- Bicarbonate [cytosol] + Reduced Glutathione [cytosol] + Prostaglandin-G2 [extracellular space] ⇌ Bicarbonate [extracellular space] + Reduced Glutathione [extracellular space] + Prostaglandin-G2 [cytosol]. Resistance-Nodulation-Cell Division (Rnd) Tcdb:2.A.60.1.2, encoded by SLCO2A1. PMID 11076394, 11076396, 14579113.
- Prostaglandin-G2 [extracellular space] ⇌ Prostaglandin-G2 [cytosol]. Organic Anion Transporter 5 Utilized Transport, encoded by SLC22A10. PMID 11023036, 12739169, 12856180, 12883891, 1554704, 18021224, 4553030, 793184, 8725559, 8781017.
- Bicarbonate [cytosol] + Reduced Glutathione [cytosol] + Prostaglandin H2 [extracellular space] ⇌ Bicarbonate [extracellular space] + Reduced Glutathione [extracellular space] + Prostaglandin H2 [cytosol]. Resistance-Nodulation-Cell Division (Rnd) Tcdb:2.A.60.1.2, encoded by SLCO2A1. PMID 11076394, 11076396, 14579113.
- Bicarbonate [cytosol] + Reduced Glutathione [cytosol] + Prostaglandin I2 [extracellular space] ⇌ Bicarbonate [extracellular space] + Reduced Glutathione [extracellular space] + Prostaglandin I2 [cytosol]. Resistance-Nodulation-Cell Division (Rnd) Tcdb:2.A.60.1.2, encoded by SLCO2A1. PMID 11076394, 11076396, 14579113.
- Bicarbonate [extracellular space] + Sodium [extracellular space] ⇌ Bicarbonate [cytosol] + Sodium [cytosol]. Bicarbonate Transport (Na/Hco3 Symport), encoded by SLC4A7. PMID 10993873, 14722772.
- 2 Bicarbonate [cytosol] + Sulfate [extracellular space] → 2 Bicarbonate [extracellular space] + Sulfate [cytosol]. Sulfate Transport via Bicarbonate Antiport, encoded by SLC26A7 or SLC26A9 or SLC26A2 or SLC26A7 or SLC26A8 or SLC26A11 or SLC26A1 or SLC26A8 or SLC26A1 or SLC26A1 or SLC26A9 or SLC26A3. PMID 12759755.
- 3 Bicarbonate [extracellular space] + Sodium [extracellular space] ⇌ 3 Bicarbonate [cytosol] + Sodium [cytosol]. Symport of Bicarbonate and Sodium, encoded by SLC4A5 or SLC4A4 or SLC4A5 or SLC4A5 or SLC4A5. PMID 11875267, 18077606. Na/hco3 co-transporter, expressed at the basolateral side, meant for uptake of hco3, expressed highly in the intestine (NBC1).
- Bicarbonate [cytosol] + Reduced Glutathione [cytosol] + Ursodeoxycholate [extracellular space] → Bicarbonate [extracellular space] + Reduced Glutathione [extracellular space] + Ursodeoxycholate [cytosol]. Resistance-Nodulation-Cell Division (Rnd) Tcdb:2.A.60.1.14, encoded by SLCO1A2. PMID 11076394, 11076396, 14579113.
- H2O [cytosol] + ATP [cytosol] + Ursodeoxycholate [cytosol] → H+ [cytosol] + ADP [cytosol] + Orthophosphate [cytosol] + Ursodeoxycholate [extracellular space]. Transport of Bile Acid, Ursodeoxycholate, Active Transport, encoded by ABCC3 or ABCB11 or ABCC3 or ABCC3 or ABCC2 or ABCC4. PMID 19498215.
- Bicarbonate [cytosol] + Glutathionyl-Leuc4 [cytosol] + Ursodeoxycholate [extracellular space] → Bicarbonate [extracellular space] + Glutathionyl-Leuc4 [extracellular space] + Ursodeoxycholate [cytosol]. Resistance-Nodulation-Cell Division (Rnd) Tcdb:2.A.60.1.14, encoded by SLCO1A2. PMID 11076394, 11076396, 14579113.
- Bicarbonate [cytosol] + Ursodeoxycholate [extracellular space] ⇌ Bicarbonate [extracellular space] + Ursodeoxycholate [cytosol]. Ursodeoxycholic acid transport via bicarbonate countertransport, encoded by (SLCO1B3) or (SLCO1B1) or (SLC51B) or (SLC51A). PMID 25210150, 26579438. Members of the organic anion transporting polypeptide (OATP) family (OATP1B1 and OATP1B3 in humans) in one of the main transporters on the sinusoidal membrane of the hepatocytes.  The heteromeric organic solute transporter alpha-beta (OST?-OST?; SLC51A, SLC51B) is the major transporter on the basolateral membrane of the ileocytes and colonocytes. AH
- Bicarbonate [extracellular space] + Phosphoenolpyruvate [cytosol] ⇌ Bicarbonate [cytosol] + Phosphoenolpyruvate [extracellular space]. Transport of Phosphoenolpyruvate, no gene assigned.
- Bicarbonate [cytosol] + Reduced Glutathione [cytosol] + Tauroursodeoxycholate [extracellular space] → Bicarbonate [extracellular space] + Reduced Glutathione [extracellular space] + Tauroursodeoxycholate [cytosol]. Resistance-Nodulation-Cell Division (Rnd) Tcdb:2.A.60.1.14, encoded by SLCO1A2. PMID 11076394, 11076396, 14579113.
- Bicarbonate [cytosol] + Folate [extracellular space] ⇌ Bicarbonate [extracellular space] + Folate [cytosol]. Folate Transport by OATP, encoded by SLCO1B1 or SLCO1A2.
- Folate [extracellular space] + Sulfate [cytosol] ⇌ Folate [cytosol] + Sulfate [extracellular space]. Folate Transport by Oats, encoded by SLC22A7 or SLC22A8 or SLC22A11.
- Oxalate [cytosol] + 2 Sulfate [extracellular space] → Oxalate [extracellular space] + 2 Sulfate [cytosol]. Sulfate Transport via Oxalate Antiport (2:1), encoded by SLC26A6 or SLC26A6 or SLC26A6. PMID 12759755.
- 2 Sodium [extracellular space] + Sulfate [extracellular space] ⇌ 2 Sodium [cytosol] + Sulfate [cytosol]. Sulfate Transport via Sodium Symport, encoded by SLC13A4. PMID 10535998, 15607730.
- H2O [cytosol] + ATP [cytosol] + Sulfate [cytosol] → H+ [cytosol] + ADP [cytosol] + Orthophosphate [cytosol] + Sulfate [extracellular space]. Active Transport (EC 4.1.3.6), no gene assigned. PMID 15297262.
- Bicarbonate [cytosol] + Sulfate [extracellular space] → Bicarbonate [extracellular space] + Sulfate [cytosol]. Zinc (Zn2+)-Iron (Fe2+) Permease (Zip), Tcdb:2.A.53.2.2, encoded by SLC26A1. PMID 12759755.
- Bicarbonate [extracellular space] + Deoxycholate [cytosol] ⇌ Bicarbonate [cytosol] + Deoxycholate [extracellular space]. Transport of Deoxycholate, Antiport with Bicarbonate, no gene assigned. PMID 9334206. These data indicate that oatp-mediated taurocholate transport is Na+-independent, saturable, and accompanied by HCO3- exchange. We conclude that organic anion/base exchange is an important, potentially regulatable component of oatp function.
- Bicarbonate [cytosol] + Reduced Glutathione [cytosol] + Glycoursodeoxycholate [extracellular space] → Bicarbonate [extracellular space] + Reduced Glutathione [extracellular space] + Glycoursodeoxycholate [cytosol]. Resistance-Nodulation-Cell Division (Rnd) Tcdb:2.A.60.1.14, encoded by SLCO1A2. PMID 11076394, 11076396, 14579113.
- Bicarbonate [extracellular space] + Taurodeoxycholic Acid [cytosol] ⇌ Bicarbonate [cytosol] + Taurodeoxycholic Acid [extracellular space]. Transport of Taurodeoxycholate, Antiport with Bicarbonate, no gene assigned. PMID 9334206. These data indicate that oatp-mediated taurocholate transport is Na+-independent, saturable, and accompanied by HCO3- exchange. We conclude that organic anion/base exchange is an important, potentially regulatable component of oatp function.
- Bicarbonate [cytosol] + Taurochenodeoxycholate [extracellular space] + S-Glutathionyl-Ethacrynic-Acid [cytosol] → Bicarbonate [extracellular space] + Taurochenodeoxycholate [cytosol] + S-Glutathionyl-Ethacrynic-Acid [extracellular space]. Resistance-Nodulation-Cell Division (Rnd) Tcdb:2.A.60.1.14, encoded by SLCO1A2. PMID 11076394, 11076396, 14579113.